1-deoxyxylulose-5-phosphate synthase (1-deoxy-D-xylulose-5-phosphate synthase, dxs, UniProt P77488)

Organism: Escherichia coli K-12
EC: 2.2.1.7
Copies in the complex: 2

Function:
Involved in 1-deoxy-D-xylulose-5-phosphate synthase activity. Catalyzes the acyloin condensation reaction between C atoms 2 and 3 of pyruvate and glyceraldehyde 3-phosphate to yield 1-deoxy-D-xylulose-5-phosphate (DXP).

Reactions catalysed:
D-Glyceraldehyde 3-phosphate + Hydrogen Ion => Carbon dioxide + 1-Deoxy-D-xylulose 5-phosphate